Organism: Pseudomonas aeruginosa PAO1
Source: PAMDB

Proteins
GDP-mannose 4,6-dehydratase (gmd, PA5453); Glucose-6-phosphate isomerase (pgi, PA4732); phosphomannomutase AlgC (algC, PA5322); phosphomannose isomerase/GDP-mannose WbpW (wbpW, PA5452); Mannose-1-phosphate guanylyltransferase (manC, PA3551); UTP--glucose-1-phosphate uridylyltransferase_ (galU, PA2023); UDP-glucose 4-epimerase (galE, PA1384)

Metabolites
Hydrogen ion; GTP; Water; NADPH; NADP+; diphosphate; GDP-β-L-fucose; UDP-α-D-galactose; UDP-α-D-glucose; GDP-α-D-mannose; β-D-glucose 6-phosphate; α-D-mannose 6-phosphate; α-D-glucose 6-phosphate; β-D-fructofuranose 6-phosphate; α-D-mannose 1-phosphate; GDP-4-dehydro-6-deoxy-α-D-mannose; α-D-glucopyranose 1-phosphate; UTP

Reactions of these enzymes among the pathway's metabolites
1. α-D-mannose 1-phosphate <= α-D-mannose 6-phosphate; enzyme: phosphomannomutase AlgC (algC)

Pathway: colanic acid building blocks biosynthesis (COLANSYN-PWY)